Pathway figure: Activation of T cells results in metabolic reprograming, which influences their proliferation, differentiation, and effector functions
Paper: Targeting T Cell Immunometabolism for Cancer Immunotherapy; Understanding the Impact of the Tumor Microenvironment. Mary B. Mockler, et al. Front Oncol. 2014;4:107. PMC4032940, F2
Candidate Homo sapiens genes, from OCR of the figure and alias matching: CD8A, CD8B, CD4, NELFCD, MTOR, RPTOR, PRKAA1, PRKAA2, PRKAB1, PRKAB2, PRKAG1, PRKAG2, PRKAG3, MAPKAP1, RICTOR, MLST8, HIF1A, EPAS1, HIF3A, ARNT, ARNT2, BMAL1

Caption: Activation of T cells results in metabolic reprograming, which influences their proliferation, differentiation, and effector functions. Aerobic glycolysis becomes the predominant metabolic pathway used by CD8+ effector cells, CD4+ Th1, Th2, and Th17 cells, by contrast TREG and TMEM rely on lipid oxidation. T cells that differentiate into Th17 cells primarily rely on glycolysis controlled by HIF-1α. TMEM and TREG rely on lipid oxidation under the control of AMPK. Tumor specific TMEM cell prevalence can be enhanced through the inhibition of glycolysis following treatment with the hexokinase-2 inhibitor 2DG. In addition, inhibition of mTOR by rapamycin and activation of AMPK by the mitochondrial complex I inhibitor metformin can also led to increased survival of TMEM cells. Etomoxir, a specific inhibitor of CPT1A results in the reduction of TREG prevalence and has also shown promising results in delaying tumor development.
